Left side:
- L-aspartate [L-aspartate(1−)] (inside): CHEBI:29991; formula C4H6NO4, charge -1; SMILES [NH3+][C@@H](CC(=O)[O-])C(=O)[O-]
- sulfate (outside): CHEBI:16189; formula O4S, charge -2; SMILES O=S(=O)([O-])[O-]
Right side:
- L-aspartate [L-aspartate(1−)] (outside): CHEBI:29991; formula C4H6NO4, charge -1; SMILES [NH3+][C@@H](CC(=O)[O-])C(=O)[O-]
- sulfate (inside): CHEBI:16189; formula O4S, charge -2; SMILES O=S(=O)([O-])[O-]
Reaction SMILES (left to right): [NH3+][C@@H](CC(=O)[O-])C(=O)[O-].O=S(=O)([O-])[O-]>>[NH3+][C@@H](CC(=O)[O-])C(=O)[O-].O=S(=O)([O-])[O-]
Status: approved, transport across a membrane, chemically balanced.

Enzymes curated in Swiss-Prot (8 proteins, 6 organisms):
- Homo sapiens (Human): SLC25A14, Brain mitochondrial carrier protein 1 (O95258; experimental; PMID:31356773); SLC25A30, Kidney mitochondrial carrier protein 1 (Q5SVS4; experimental; PMID:31356773)
- Macaca fascicularis (Crab-eating macaque) (Cynomolgus monkey): SLC25A30, Kidney mitochondrial carrier protein 1 (Q8HXE3; by similarity)
- Mus musculus (Mouse): Slc25a30, Kidney mitochondrial carrier protein 1 (Q9CR58; by similarity); Slc25a14, Brain mitochondrial carrier protein 1 (Q9Z2B2; by similarity)
- Rattus norvegicus (Rat): Slc25a30, Kidney mitochondrial carrier protein 1 (Q5PQM9; by similarity)
- Xenopus laevis (African clawed frog): slc25a30, Kidney mitochondrial carrier protein 1 (Q6GQ22; by similarity)
- Xenopus tropicalis (Western clawed frog) (Silurana tropicalis): slc25a30, Kidney mitochondrial carrier protein 1 (Q5XGI1; by similarity)

Literature: PMID:31356773

These participants make up RHEA:73395: L-aspartate(in) + sulfate(out) = L-aspartate(out) + sulfate(in)
Specific form of: a dicarboxylate(in) + sulfate(out) = a dicarboxylate(out) + sulfate(in) (RHEA:76595)
